Curated chemical-gene interactions, Comparative Toxicogenomics Database
Organism: Danio rerio

The compound results in increased expression of mRNA:
- ahr1a, cyp1a, mt, mt2, ucp2 (PMID 31676350)

The compound results in decreased expression of mRNA:
- cat, cyc1, nqo1, rad51, sod2 (PMID 31676350)

Effects on cell and tissue processes:
- the compound affects embryo development, in Embryo, Nonmammalian (PMID 31676350)
- the compound affects eye development, in Embryo, Nonmammalian, Eye (PMID 31676350)
- the compound results in decreased hatching, in Embryo, Nonmammalian, Eye (PMID 31676350)
- the compound results in decreased larval locomotory behavior (PMID 31676350)
- the compound affects pigmentation, in Embryo, Nonmammalian, Yolk Sac (PMID 31676350)

Compound: Ethoxyquin (MeSH D005015)
